Reaction: geranylgeranyl diphosphate (MNXM1102545) + 3 H(+) (MNXM1) + 3 NADPH (MNXM738702) = 3 NADP(+) (MNXM5) + phytyl diphosphate (MNXM741281)
Mass and charge balanced.
Compounds:
- geranylgeranyl diphosphate (MNXM1102545; chebi:57533), C20H33O7P2, charge -3, SMILES CC(C)=CCCC(C)=CCCC(C)=CCCC(C)=CCOP(=O)([O-])OP(=O)([O-])[O-]
- H(+) (MNXM1; mnx:PROTON), H, charge 1, SMILES [H+]
- NADPH (MNXM738702; chebi:57783), C21H26N7O17P3, charge -4, SMILES NC(=O)C1=CN([C@@H]2O[C@H](COP(=O)([O-])OP(=O)([O-])OC[C@H]3O[C@@H](N4C=NC5=C4N=CN=C5N)[C@H](OP(=O)([O-])[O-])[C@@H]3O)[C@@H](O)[C@H]2O)C=CC1
- NADP(+) (MNXM5; chebi:58349), C21H25N7O17P3, charge -3, SMILES NC(=O)C1=CC=C[N+]([C@@H]2O[C@H](COP(=O)([O-])OP(=O)([O-])OC[C@H]3O[C@@H](N4C=NC5=C4N=CN=C5N)[C@H](OP(=O)([O-])[O-])[C@@H]3O)[C@@H](O)[C@H]2O)=C1
- phytyl diphosphate (MNXM741281; chebi:75434), C20H39O7P2, charge -3, SMILES C/C(=C\COP(=O)([O-])OP(=O)([O-])[O-])CCC[C@H](C)CCC[C@H](C)CCCC(C)C

The same reaction in each source database:
- Rhea: phytyl diphosphate + 3 NADP(+) = geranylgeranyl diphosphate + 3 NADPH + 3 H(+)

Names: geranylgeranyl diphosphate reductase
EC numbers: 1.3.1.83 (geranylgeranyl diphosphate reductase)
Source identifiers: Rhea 26229
MetaNetX MNXR166467
